# Elf4 (E74 like ETS transcription factor 4)

Organism: Mus musculus
Source: TRRUST v2
Content: regulatory links found by sentence-based text mining and checked by hand

Activated targets (2):
- Mab21l1 (mab-21-like 1): PMID 17167770
- Msx2 (msh homeobox 2): PMID 17167770

Repressed targets (2):
- Trp53 (transformation related protein 53): PMID 20805247
- Dlx5 (distal-less homeobox 5): PMID 17167770

Targets, direction not stated (1):
- Bglap (bone gamma carboxyglutamate protein): PMID 17167770
